# Probable peptidyl-tRNA hydrolase (gene PTRH1, UniProt Q86Y79, HMDBP02652, locus 9q34.11); also called PTH

Organism: Homo sapiens
Type: enzyme
EC: 3.1.1.29
Location: Cytoplasmic
General function: Translation, ribosomal structure and biogenesis
Domains: Pept_tRNA_hydro (PF01195)

## Reactions
N-substituted aminoacyl-tRNA+Water = N-substituted amino acid + tRNA (experimental data)

## Associated metabolites
Water

## Gene Ontology
Cellular component: mitochondrion
Function: aminoacyl-trna hydrolase activity; carboxylesterase activity; hydrolase activity, acting on ester bonds; catalytic activity; hydrolase activity
Molecular function: aminoacyl-tRNA hydrolase activity
Process: cellular macromolecule biosynthetic process; metabolic process; biosynthetic process; translation; macromolecule biosynthetic process

## References
PMID 15489334